Organism: Colwellia psychrerythraea (strain 34H / ATCC BAA-681) (Vibrio psychroerythus)

Sub-pathway: dTMP from thymine
Step 1 of 2: Thymidine phosphorylase, gene deoA (CPS_1970), UniProt Q483R6, EC 2.4.2.4
  thymidine + phosphate = 2-deoxy-alpha-D-ribose 1-phosphate + thymine [RHEA:16037]
  Function: The enzymes which catalyze the reversible phosphorolysis of pyrimidine nucleosides are involved in the degradation of these compounds and in their utilization as carbon and energy sources, or in the rescue of pyrimidine bases for nucleotide synthesis.
  Evidence for the pathway: by sequence model

Pathway: dTMP biosynthesis via salvage pathway (pyrimidine metabolism) in Colwellia psychrerythraea (strain 34H / ATCC BAA-681) (Vibrio psychroerythus).
